Regulon: FruR regulon
Organism: Vibrio fischeri ES114
Source: RegPrecise 3
Regulator type: Transcription factor
Regulation mode: repressor
Size: 4 genes in 2 operons
Method: comparative genomics reconstruction; positions are relative to the first gene's start codon
Biological process: Fructose utilization
Effector: Fructose-1-phosphate; Fructose-1,6-diphosphate
Regulator family: LacI
Regulator locus tag: VF_A0943
Regulog: FruR - Vibrionales

Regulated operons:
Operon fruB-fruK-fruA
  Sites: GCTGAATCGATTCAGT at -212 (score 5.6); GCTGAAAGGATTCAGC at -190 (score 5.2); GCTGAATCGATTCAGT at -81 (score 5.6)
  fruB (VF_A0942): Fructose-specific phosphocarrier protein HPr (EC 2.7.1.69) / PTS system, fructose-specific IIA component (EC 2.7.1.69)
  fruK (VF_A0941): 1-phosphofructokinase (EC 2.7.1.56)
  fruA (VF_A0940): PTS system, fructose-specific IIB component (EC 2.7.1.69) / PTS system, fructose-specific IIC component (EC 2.7.1.69)
Operon fruR
  Sites: ACTGAATCGATTCAGC at -220 (score 5.2); GCTGAATCCTTTCAGC at -111 (score 5.1); ACTGAATCGATTCAGC at -89 (score 5.2)
  fruR (VF_A0943): Fructose operon transcriptional regulator FruR, LacI family
